Curated chemical-gene interactions, Comparative Toxicogenomics Database
Organism: Homo sapiens

The compound results in increased activity of protein:
- NR1I2 (PMID 15885729)

Effects on cell and tissue processes:
- the compound results in increased negative regulation of cell population proliferation, in MCF-7 Cells (PMID 22037685)
- the compound results in increased negative regulation of cell population proliferation, in Breast, Cell Line, Tumor (PMID 22037685)

Compound: secoisolariciresinol (MeSH C060283)
